MNXR131853: fucosylgalactoside 3-alpha-galactosyltransferase

Reaction: UDP + alpha-D-Galactosyl-1,3-alpha-L-fucosyl-1,2-beta-D-galactosyl-1-benzyl = UDP-alpha-D-galactose + alpha-L-Fucosyl-1,2-beta-D-galactosyl-1-benzyl
Not balanced or not checked.
Compounds:
- UDP (MNXM1102128; chebi:58223), C9H11N2O12P2, charge -3, SMILES O=C1C=CN([C@@H]2O[C@H](COP(=O)([O-])OP(=O)([O-])[O-])[C@@H](O)[C@H]2O)C(=O)N1
- alpha-D-Galactosyl-1,3-alpha-L-fucosyl-1,2-beta-D-galactosyl-1-benzyl (MNXM166949; sabiorkM:28555)
- UDP-alpha-D-galactose (MNXM1104754; chebi:66914), C15H22N2O17P2, charge -2, SMILES O=C1C=CN([C@@H]2O[C@H](COP(=O)([O-])OP(=O)([O-])O[C@H]3O[C@H](CO)[C@H](O)[C@H](O)[C@H]3O)[C@@H](O)[C@H]2O)C(=O)N1
- alpha-L-Fucosyl-1,2-beta-D-galactosyl-1-benzyl (MNXM166969; sabiorkM:28556)
EC numbers: 2.4.1.37 (fucosylgalactoside 3-alpha-galactosyltransferase)

The same reaction in each source database:
- SABIO-RK 13218: UDP-D-galactose + alpha-L-Fucosyl-1,2-beta-D-galactosyl-1-benzyl = UDP + alpha-D-Galactosyl-1,3-alpha-L-fucosyl-1,2-beta-D-galactosyl-1-benzyl
